Osteoporosis, lymphedema, anhydrotic ectodermal dysplasia with immunodeficiency (OLEDAID)
KEGG disease H00540
Also called: Ectodermal dysplasia and immunodeficiency 1 (EDAID1); Ectodermal dysplasia, anhidrotic, with immunodeficiency, osteopetrosis, and lymphedema
Category: Congenital malformation

A rare X-linked recessive syndrome 'Osteoporosis, lymphedema, anhydrotic ectodermal dysplasia with immunodeficiency', abbreviated as OLEDAID, is caused by termination codon mutations in the NEMO gene which encodes the essential modulator of NF-kappa B.

Genes
  IKBKG (inhibitor of nuclear factor kappa B kinase regulatory subunit gamma)

Pathways
  TNF signaling pathway (hsa04668)
  NF-kappa B signaling pathway (hsa04064)

Networks
  TNF signaling (nt06516)

Parent group
  Ectodermal dysplasia and immunodeficiency

Classification
  Human diseases in ICD-11 classification > 20 Developmental anomalies > Multiple developmental anomalies or syndromes > LD27  Syndromes with skin or mucosal anomalies as a major feature
  Pathway-based classification of diseases > Signal transduction > nt06516  TNF signaling

Cross-references
  ICD-11: LD27.0Y
  MeSH: C564542
  OMIM: 300291

References
  Hubeau M et al. New mechanism of X-linked anhidrotic ectodermal dysplasia with immunodeficiency: impairment of ubiquitin binding despite normal folding of NEMO protein. Blood 118:926-35 (2011) doi:10.1182/blood-2010-10-315234
  Brouillard P and Vikkula M. Genetic causes of vascular malformations. Hum Mol Genet 16 Spec No. 2:R140-9 (2007) doi:10.1093/hmg/ddm211
  Wang QK. Update on the molecular genetics of vascular anomalies. Lymphat Res Biol 3:226-33 (2005) doi:10.1089/lrb.2005.3.226
  Balemans W et al. A clinical and molecular overview of the human osteopetroses. Calcif Tissue Int 77:263-74 (2005) doi:10.1007/s00223-005-0027-6
  Del Fattore A et al. Genetics, pathogenesis and complications of osteopetrosis. Bone 42:19-29 (2008) doi:10.1016/j.bone.2007.08.029
  Schulz A and Kornak U. CLCN7-Related Osteopetrosis GeneReviews (1993)
